Curated chemical-gene interactions, Comparative Toxicogenomics Database
Organism: Homo sapiens

The compound results in decreased activity of protein:
- CA1, CA2, CA4, CA5A, CA9 (PMID 15664814)

The compound results in increased expression of protein:
- IL18 (PMID 23063874)

The compound analog results in decreased activity of protein:
- STS (PMID 15597397)

Compound: sulfamic acid (MeSH C005741)
